MNXR164619: reaction in the MetaNetX namespace

Reaction: acetyl-CoA (MNXM1104266) + S-(long-chain fatty acyl)-L-cysteine residue (MNXM163573) = a 3-oxoacyl-CoA (MNXM1105945) + [Protein]-L-cysteine (MNXM73306)
Not balanced or not checked.
Compounds:
- acetyl-CoA (MNXM1104266; chebi:57288), C23H34N7O17P3S, charge -4, SMILES CC(=O)SCCNC(=O)CCNC(=O)[C@H](O)C(C)(C)COP(=O)([O-])OP(=O)([O-])OC[C@H]1O[C@@H](N2C=NC3=C2N=CN=C3N)[C@H](O)[C@@H]1OP(=O)([O-])[O-]
- S-(long-chain fatty acyl)-L-cysteine residue (MNXM163573; chebi:133479), C4H4NO2S*3, charge 0, SMILES [*]N[C@@H](CSC([*])=O)C([*])=O
- a 3-oxoacyl-CoA (MNXM1105945; metacycM:3-Oxoacyl-CoAs), C24H33N7O18P3S*, charge -4, SMILES [*]C(=O)CC(=O)SCCNC(=O)CCNC(=O)[C@H](O)C(C)(C)COP(=O)([O-])OP(=O)([O-])OC[C@H]1O[C@@H](N2C=NC3=C2N=CN=C3N)[C@H](O)[C@@H]1OP(=O)([O-])[O-]
- [Protein]-L-cysteine (MNXM73306; keggC:C02743), C4H6N2O2S*2, charge 0, SMILES [*]NC(=O)[C@H](CS)NC([*])=O

The same reaction in each source database:
- MetaCyc RXN-20150: a [protein] S-acyl-L-cysteine + acetyl-CoA <= a 3-oxoacyl-CoA + a [protein]-L-cysteine
